Lipoic acid metabolism (pathway)

ModelSEED model template for mycobacteria. Each reaction is followed by the functional roles that bring it into a model.

Octanoyl-ACP + Apoprotein <=> H+ + ACP + Protein N6-(octanoyl)lysine (rxn07580; conditional)
ATP + H+ + Lipoate <=> PPi + Lipoyl-AMP (rxn07584; conditional)
  requires: Lipoate-protein ligase A
Lipoyl-AMP + Apoprotein <=> AMP + 2 H+ + Protein N6-(lipoyl)lysine (rxn07585; conditional)
ATP + H+ + (R)-Lipoic acid => PPi + Lipoyl-AMP (rxn15699; gapfilling)